Category: Gfa
Organism: Homo sapiens
Source: UniProt family, family

Members (4):
- CENPV, CENPVL1, CENPVL2, CENPVL3